Kinetic measurements of one enzymatic reaction
Rattus norvegicus: arginase (EC 3.5.3.1), Arg1 (P07824). Source: Rat liver arginase: kinetic mechanism, alternate substrates, and inhibitors (PMID 8031143).
  forward direction; tissue liver; rate law Random Uni Bi; pH 9, 25 °C; Vmax 0.0005667 ± 5e-05 mol s^-1 g^-1, Km(L-Homoarginine) 0.0072 ± 0.0017 M, kcat/Km(L-Homoarginine) 2800 ± 400 M^-1 s^-1

Reaction: H2O + L-Homoarginine <-> L-Lysine + Urea (SABIO-RK)